A KEGG ortholog group

Name of this ortholog: echinoderm microtubule-associated protein-like 5
KEGG ortholog K18597
Symbol: EML5

[Genes in model organisms]
- Homo sapiens (human): EML5
- Rattus norvegicus (rat): Eml5
